Fructose metabolism pathway
Organismal Fructose Metabolism in Health and Non-Alcoholic Fatty Liver Disease. Shea Skenderian, et al. Biology (Basel). 2020 Nov;9(11):405. PMC7698815, F1

Fructose metabolism pathway. Fructose taken up by Glut2 or Glut5 is subsequently phosphorylated by ketohexokinase (KHK) into fructose-1-phosphate. Aldolase B then cleaves it to three carbon units, dihydroxyacetone phosphate (DHAP), and glyceraldehyde. Glyceraldehyde becomes glyceraldehyde-3-phosphate (GA3P) to enter glycolysis or becomes glycerol-3-phosphate to provide the glycerol backbone of newly synthesized lipids (e.g., triglycerides).
